MNXR176916: RXN-6601.c

Reaction: a proteinogenic amino acid + glutathione = L-cysteinylglycine + 5-L-GLUTAMYL-L-AMINO-ACID
Not balanced or not checked.
Compounds:
- a proteinogenic amino acid (MNXM1075; metacycM:Amino-Acids-20), C2H4NO2*, charge 0, SMILES [*][C@H]([NH3+])C(=O)[O-]
- glutathione (MNXM490899; chebi:57925), C10H16N3O6S, charge -1, SMILES [NH3+][C@@H](CCC(=O)N[C@@H](CS)C(=O)NCC(=O)[O-])C(=O)[O-]
- L-cysteinylglycine (MNXM683; chebi:61694), C5H10N2O3S, charge 0, SMILES [NH3+][C@@H](CS)C(=O)NCC(=O)[O-]
- 5-L-GLUTAMYL-L-AMINO-ACID (MNXM730666; seedM:cpd22139), C7H10N2O5*, charge -1, SMILES [*][C@H](NC(=O)CC[C@H]([NH3+])C(=O)[O-])C(=O)[O-]
EC numbers: 2.3.2.2 (gamma-glutamyltransferase)

The same reaction in each source database:
- ModelSEED rxn24179 (RXN-6601.c): GSH + Amino-Acids-20 = Cys-Gly + 5-L-GLUTAMYL-L-AMINO-ACID
- ModelSEED rxn24180 (RXN-6601.e): GSH + Amino-Acids-20 = Cys-Gly + 5-L-GLUTAMYL-L-AMINO-ACID
- ModelSEED rxn24181 (RXN-6601.p): GSH + Amino-Acids-20 = Cys-Gly + 5-L-GLUTAMYL-L-AMINO-ACID
- ModelSEED rxn28326 (RXN-6601.v): GSH + Amino-Acids-20 = Cys-Gly + 5-L-GLUTAMYL-L-AMINO-ACID
- ModelSEED rxn37783 (RXN-6601.x): GSH + Amino-Acids-20 = Cys-Gly + 5-L-GLUTAMYL-L-AMINO-ACID
- ModelSEED rxn38405 (RXN-6601.d): Cys-Gly + 5-L-GLUTAMYL-L-AMINO-ACID = GSH + Amino-Acids-20
- ModelSEED rxn38406 (RXN-6601.n): Cys-Gly + 5-L-GLUTAMYL-L-AMINO-ACID = GSH + Amino-Acids-20
- ModelSEED rxn38407 (RXN-6601.w): Cys-Gly + 5-L-GLUTAMYL-L-AMINO-ACID = GSH + Amino-Acids-20
